3-deoxy-D-manno-octulosonate biosynthesis in Geobacter sp. (strain M21)

Class: Carbohydrate biosynthesis

Sub-pathway: 3-deoxy-D-manno-octulosonate from D-ribulose 5-phosphate
Step 2 of 3: 2-dehydro-3-deoxyphosphooctonate aldolase, gene kdsA (GM21_2612), UniProt C6E0M6, EC 2.5.1.55
  D-arabinose 5-phosphate + phosphoenolpyruvate + H2O = 3-deoxy-alpha-D-manno-2-octulosonate-8-phosphate + phosphate [RHEA:14053]
  Location: Cytoplasm
  Evidence for the pathway: by sequence model
